prostaglandin A1 + NAD(+) = 15-oxo-prostaglandin A1 + NADH + H(+)
Rhea reaction RHEA:41263

Left side:
- prostaglandin A1 [prostaglandin A1(1−)]: CHEBI:57398; formula C20H31O4, charge -1; SMILES CCCCC[C@H](O)/C=C/[C@H]1C=CC(=O)[C@@H]1CCCCCCC(=O)[O-]
- NAD(+) [NAD(1−)]: CHEBI:57540; formula C21H26N7O14P2, charge -1; SMILES NC(=O)c1ccc[n+]([C@@H]2O[C@H](COP(=O)([O-])OP(=O)([O-])OC[C@H]3O[C@@H](n4cnc5c(N)ncnc54)[C@H](O)[C@@H]3O)[C@@H](O)[C@H]2O)c1
Right side:
- 15-oxo-prostaglandin A1 [15-dehydroprostaglandin A1(1−)]: CHEBI:85072; formula C20H29O4, charge -1; SMILES CCCCCC(=O)/C=C/[C@H]1C=CC(=O)[C@@H]1CCCCCCC(=O)[O-]
- NADH [NADH(2−)]: CHEBI:57945; formula C21H27N7O14P2, charge -2; SMILES NC(=O)C1=CN([C@@H]2O[C@H](COP(=O)([O-])OP(=O)([O-])OC[C@H]3O[C@@H](n4cnc5c(N)ncnc54)[C@H](O)[C@@H]3O)[C@@H](O)[C@H]2O)C=CC1
- H(+) [hydron]: CHEBI:15378; formula H, charge 1; SMILES [H+]
Reaction SMILES (left to right): CCCCC[C@H](O)/C=C/[C@H]1C=CC(=O)[C@@H]1CCCCCCC(=O)[O-].NC(=O)C1=CC=C[N+]([C@@H]2O[C@H](COP(=O)([O-])OP(=O)([O-])OC[C@H]3O[C@@H](N4C=NC5=C4N=CN=C5N)[C@H](O)[C@@H]3O)[C@@H](O)[C@H]2O)=C1>>CCCCCC(=O)/C=C/[C@H]1C=CC(=O)[C@@H]1CCCCCCC(=O)[O-].NC(=O)C1=CN([C@@H]2O[C@H](COP(=O)([O-])OP(=O)([O-])OC[C@H]3O[C@@H](N4C=NC5=C4N=CN=C5N)[C@H](O)[C@@H]3O)[C@@H](O)[C@H]2O)C=CC1.[H+]
Status: approved, chemically balanced.

Enzymes curated in Swiss-Prot (6 proteins, 6 organisms):
- Homo sapiens (Human): HPGD, 15-hydroxyprostaglandin dehydrogenase [NAD(+)] (P15428; physiological direction left-to-right; experimental; PMID:8086429)
- Bos taurus (Bovine): HPGD, 15-hydroxyprostaglandin dehydrogenase [NAD(+)] (Q3T0C2; physiological direction left-to-right; by similarity)
- Cavia porcellus (Guinea pig): HPGD, 15-hydroxyprostaglandin dehydrogenase [NAD(+)] (P70684; physiological direction left-to-right; by similarity)
- Macaca fascicularis (Crab-eating macaque) (Cynomolgus monkey): HPGD, 15-hydroxyprostaglandin dehydrogenase [NAD(+)] (Q8MJY8; physiological direction left-to-right; by similarity)
- Mus musculus (Mouse): Hpgd, 15-hydroxyprostaglandin dehydrogenase [NAD(+)] (Q8VCC1; physiological direction left-to-right; by similarity)
- Rattus norvegicus (Rat): Hpgd, 15-hydroxyprostaglandin dehydrogenase [NAD(+)] (O08699; physiological direction left-to-right; by similarity)

Literature: PMID:8086429
